Organism: Clostridium botulinum (strain Loch Maree / Type A3)

Member: Phosphate acyltransferase, gene plsX (CLK_1833), UniProt B1KWP6, EC 2.3.1.274
  a fatty acyl-[ACP] + phosphate = an acyl phosphate + holo-[ACP] [RHEA:42292]
  Location: Cytoplasm
  Function: Catalyzes the reversible formation of acyl-phosphate (acyl-PO(4)) from acyl-[acyl-carrier-protein] (acyl-ACP). This enzyme utilizes acyl-ACP as fatty acyl donor, but not acyl-CoA.
  Evidence for the pathway: by sequence model

Pathway: phospholipid metabolism (lipid metabolism) in Clostridium botulinum (strain Loch Maree / Type A3).
